mt-Atp6 (MGI:MGI:99927)
Organism: Mus musculus
Type: Gene Ontology causal activity model

Other statements:
- mt-Atp6 (located in mitochondrion) [high throughput direct assay: PMID 18614015]